MNXR94961: 3-oxoacyl-[acyl-carrier-protein] synthase (n-C18:0)

Reaction: CO2 (MNXM13) + 3-Oxooctadecanoyl-[acyl-carrier protein] (MNXM3491) + acyl carrier protein = palmitoyl-[acyl-carrier protein] (MNXM728536) + carboxyacetyl-[acyl-carrier protein] (MNXM731937)
Not balanced or not checked.
Compounds:
- CO2 (MNXM13; chebi:16526), CO2, charge 0, SMILES O=C=O
- 3-Oxooctadecanoyl-[acyl-carrier protein] (MNXM3491; biggM:3ooctdACP), C29H53N2O9PS*, charge -1, SMILES [*]OP(=O)([O-])OCC(C)(C)C(O)C(=O)NCCC(=O)NCCSC(=O)CC(=O)CCCCCCCCCCCCCCC
- acyl carrier protein (named as in the source reaction)
- palmitoyl-[acyl-carrier protein] (MNXM728536; chebi:5697), C16H31OS*, charge 0, SMILES [*]SC(=O)CCCCCCCCCCCCCCC
- carboxyacetyl-[acyl-carrier protein] (MNXM731937; chebi:17330), C3H3O3S*, charge 0, SMILES [*]SC(=O)CC(=O)O
EC numbers: 2.3.1.41 (beta-ketoacyl-[acyl-carrier-protein] synthase I)

The same reaction in each source database:
- BiGG 3OAS180 (3-oxoacyl-[acyl-carrier-protein] synthase (n-C18:0)): 3-Oxooctadecanoyl-[acyl-carrier protein] + Acyl carrier protein + CO2 CO2 = H+ + Malonyl-[acyl-carrier protein] + Palmitoyl-ACP (n-C16:0ACP)
- BiGG 3OAS180_1 (3-oxoacyl-[acyl-carrier-protein] synthase (n-C18:0)): 3-Oxooctadecanoyl-[acyl-carrier protein] + Acyl carrier protein + CO2 CO2 = Malonyl-[acyl-carrier protein] + Palmitoyl-ACP (n-C16:0ACP)
- BiGG 3OAS180_h (3-oxoacyl-[acyl-carrier-protein] synthase (n-C18:0)): 3-Oxooctadecanoyl-[acyl-carrier protein] + Acyl carrier protein + CO2 CO2 = H+ + Malonyl-[acyl-carrier protein] + Palmitoyl-ACP (n-C16:0ACP)
